1,2-dianteisoheptadecanoyl-sn-glycerol 3-phosphate (cpd15678) in ModelSEED biochemistry

formula C37H72O8P, charge -1, mass 675.0

Formed in:
- fa12coa + 1-anteisoheptadecanoyl-sn-glycerol 3-phosphate <=> CoA + H+ + 1,2-dianteisoheptadecanoyl-sn-glycerol 3-phosphate (rxn10215, EC 2.3.1.51)
- ATP + 1,2-Dianteisoheptadecanoyl-sn-glycerol <=> ADP + 1,2-dianteisoheptadecanoyl-sn-glycerol 3-phosphate (rxn10254, EC 2.7.1.107)
Consumed in:
- CTP + 1,2-dianteisoheptadecanoyl-sn-glycerol 3-phosphate <=> PPi + CDP-1,2-dianteisoheptadecanoylglycerol (rxn10221, EC 2.7.7.41)
- H2O + 1,2-dianteisoheptadecanoyl-sn-glycerol 3-phosphate <=> Phosphate + H+ + 1,2-Dianteisoheptadecanoyl-sn-glycerol (rxn10239, EC 3.1.3.4)